One subsystem of Curated model of A. baumannii ATCC 19606 (BioModels MODEL2406250008), a genome-scale metabolic model of Acinetobacter baumannii ATCC 19606 = CIP 70.34 = JCM 6841: 1 reaction.

1. 2-Phospho-D-glycerate ABC transporter
   External 2-Phospho-D-glycerate [extracellular] + ATP [cytoplasm] → 2-Phospho-D-glycerate [cytoplasm] + ADP [cytoplasm] + Orthophosphate [cytoplasm]

Subsystem: 2PG transport